GPI inositol-deacylase
KEGG ortholog K05294
Symbol: PGAP1
EC: 3.-.-.-

Reactions catalysed
- C22972 + H2O <=> C22966 + Hexadecanoic acid (R12687)
- C22970 + H2O <=> C22971 + Hexadecanoic acid (R13398)

Pathways
- Glycosylphosphatidylinositol (GPI)-anchor biosynthesis (map00563)
- Metabolic pathways (map01100)

Modules
- GPI-anchor remodeling (M00983)

Diseases
- Autosomal recessive intellectual developmental disorder (H00768)
- Autosomal recessive mental retardation-42 (H01485)
- Inherited glycosylphosphatidylinositol deficiencies (H01489)

Functional classification
- KEGG Orthology (KO) > Brite Hierarchies > Protein families: genetic information processing > Membrane trafficking
- Membrane trafficking > Endoplasmic reticulum (ER) - Golgi transport > Others > Post-GPI attachment to proteins factors (PGAP)

Genes in model organisms
- Homo sapiens (human): PGAP1
- Mus musculus (house mouse): Pgap1
- Drosophila melanogaster (fruit fly): PGAP1
- Saccharomyces cerevisiae (budding yeast): BST1
- Arabidopsis thaliana (thale cress): AT3G27325
- Rattus norvegicus (rat): Pgap1
- Danio rerio (zebrafish): pgap1
- Schizosaccharomyces pombe (fission yeast): bst1
- Oryza sativa japonica (Japanese rice): 4346562

References
- Tanaka S et al. Inositol deacylation of glycosylphosphatidylinositol-anchored proteins is mediated by mammalian PGAP1 and yeast Bst1p. J Biol Chem 279:14256-63 (2004) doi:10.1074/jbc.M313755200
